4-methylphenol degradation to protocatechuate (MetaCyc pathway; reactions matched in BKMS-react)

- no enzyme assigned; 4-methylphenol dehydrogenase (hydroxylating) (EC 1.17.9.1): 4-methylphenol + 2 oxidized azurin + H2O = 4-hydroxybenzyl alcohol + 2 reduced azurin + 2 H+
   note: natural substrates, generic
   ids: MetaCyc RXN-16204; BRENDA BR52447
- 4-methylphenol dehydrogenase (hydroxylating) (EC 1.17.9.1); no enzyme assigned: 4-hydroxybenzyl alcohol + 2 oxidized azurin = 4-hydroxybenzaldehyde + 2 reduced azurin + 2 H+
   note: natural substrates, generic
   ids: MetaCyc RXN-16205; BRENDA BR52448
- aldehyde dehydrogenase (NADP+) (EC 1.2.1.4) [Saccharomyces cerevisiae S288C ALD5, ALD6; Escherichia coli K-12 aldB]; aldehyde dehydrogenase [NAD(P)+] (EC 1.2.1.5) [Homo sapiens ALDH3A1, ALDH3B1; Mus musculus Aldh3a1, Aldh3b1; Saccharomyces cerevisiae S288C ALD4]; vanillin dehydrogenase (EC 1.2.1.67) [Bacillus subtilis subsp. subtilis str. 168 yfmT]; benzaldehyde dehydrogenase (NADP+) (EC 1.2.1.7) [Homo sapiens ALDH3A1, ALDH3B1; Mus musculus Aldh3a1, Aldh3b1]; 4-hydroxybenzaldehyde dehydrogenase (NADP+) (EC 1.2.1.96): 4-hydroxybenzaldehyde + NADP+ + H2O = 4-hydroxybenzoate + NADPH + 2 H+
   note: natural substrates
   ids: KEGG R01294; MetaCyc HYDROXYBENZALDEHYDE-OXIDATION-NADP-RXN,RXN-13394; SABIO-RK 1509; BRENDA BR51337
- 4-hydroxybenzoate 3-monooxygenase (EC 1.14.13.2); 4-hydroxybenzoate 3-monooxygenase [NAD(P)H] (EC 1.14.13.33): 4-hydroxybenzoate + NADPH + H+ + O2 = 3,4-dihydroxybenzoate + NADP+ + H2O
   note: NADH (ec 1.14.13.33, see R1296); natural substrates
   ids: KEGG R01298; MetaCyc 1.14.13.33-RXN,4-HYDROXYBENZOATE-3-MONOOXYGENASE-RXN; BRENDA BR36759
Gene names in square brackets are Swiss-Prot proteins with that EC number.